Crk (MGI:MGI:88508)
Organism: Mus musculus
Type: Gene Ontology causal activity model

Annotated activities:
- Crk acts causally upstream of or within reelin-mediated signaling pathway [genetic interaction: PMID 18477607]
- Crk acts causally upstream of or within activation of GTPase activity [genetic interaction: PMID 25621495]
- Crk acts causally upstream of or within lipid metabolic process [genetic interaction: PMID 29581031]
- Crk acts causally upstream of or within neuron migration [genetic interaction: PMID 19074029]
- Crk acts causally upstream of or within establishment of cell polarity [genetic interaction: PMID 25621495]
- Crk acts causally upstream of or within regulation of cell adhesion mediated by integrin [genetic interaction: PMID 25621495]
- Crk acts causally upstream of or within regulation of actin cytoskeleton organization (occurs in brain) [genetic interaction: PMID 20980600]
- Crk acts causally upstream of or within cell chemotaxis [genetic interaction: PMID 25621495]
- Crk acts causally upstream of or within helper T cell diapedesis [genetic interaction: PMID 25621495]
- Crk acts causally upstream of or within regulation of dendrite development [genetic interaction: PMID 18477607]
- Crk acts causally upstream of or within dendrite development [genetic interaction: PMID 19074029]
- Crk acts causally upstream of or within cerebellar neuron development [genetic interaction: PMID 19074029]
- Crk acts causally upstream of or within cerebral cortex development [genetic interaction: PMID 19074029]
- Crk acts causally upstream of or within regulation of leukocyte migration [genetic interaction: PMID 25621495]
- Crk acts causally upstream of or within hippocampus development [genetic interaction: PMID 19074029]
- Crk acts causally upstream of or within regulation of T cell migration [genetic interaction: PMID 25621495]
- Crk has protein binding; input Dock3 [physical interaction: PMID 10854253]
- Crk has protein binding; input Pxn [physical interaction: PMID 14699151]
- Crk has protein binding; input Dab1 [physical interaction: PMID 15062102]
- Crk has protein binding [physical interaction: PMID 9729467]
- Crk has protein binding; input Flot1; occurs in cell of skeletal muscle [physical interaction: PMID 16455755]
- Crk has protein binding; input Fgfr1 [physical interaction: PMID 19307307]
- Crk has protein phosphorylated amino acid binding [direct assay: PMID 9729467]
Other statements:
- Crk (located in actin cytoskeleton) [direct assay: PMID 11864995]